Cholesterol biosynthesis (SBML model, repository luiz-ladeira/reactome_to_celldesigner_converter) (part 1 of 2)

Publication: PMID 11969204, PMID 12668600, PMID 3524618, PMID 1390320, PMID 16054061
Annotated as: Reactome R-HSA-191273, GO:0006695

Cholesterol is synthesized de novo from acetyl CoA. The overall synthetic process is outlined in the attached illustration. Enzymes whose regulation plays a major role in determining the rate of cholesterol synthesis in the body are highlighted in red, and connections to other metabolic processes are indicated. The transformation of zymosterol into cholesterol can follow either of routes, one in which reduction of the double bond in the isooctyl side chain is the final step (cholesterol synthesis via desmosterol, also known as the Bloch pathway) and one in which this reduction is the first step (cholesterol biosynthesis via lathosterol, also known as the Kandutsch-Russell pathway). The former pathway is prominent in the liver and many other tissues while the latter is prominent in skin, where it may serve as the source of the 7-dehydrocholesterol that is the starting point for the synthesis of D vitamins. Defects in several of the enzymes involved in this process are associated with human disease and have provided useful insights into the regulatory roles of cholesterol and its synthetic intermediates in human development (Gaylor 2002; Herman 2003; Kandutsch and Russell 1960; Mitsche et al. 2015; Song et al. 2005).

Compartments: endoplasmic reticulum membrane GO:0005789; cytosol GO:0005829; nuclear envelope GO:0005635; plasma membrane GO:0005886; endoplasmic reticulum lumen GO:0005788

Species
- CHOL [endoplasmic reticulum membrane] [endoplasmic reticulum membrane]: symbol species_193384; CHEBI:16113; Reactome R-ALL-193384. Derived from a Reactome SimpleEntity. This is a small compound
- HSD17B7 [endoplasmic reticulum membrane] [endoplasmic reticulum membrane]: symbol species_3006223; Reactome R-HSA-3006223; Reactome R-MMU-3006223; Reactome R-RNO-3006223; Reactome R-CFA-3006223; Reactome R-BTA-3006223; Reactome R-SSC-3006223; Reactome R-DRE-3006223; Reactome R-GGA-3006223. Derived from a Reactome EntityWithAccessionedSequence. This is a protein
- MVA5P [cytosol] [cytosol]: symbol species_191296; CHEBI:58146; Reactome R-ALL-191296. Derived from a Reactome SimpleEntity. This is a small compound
- MVA5PP [cytosol] [cytosol]: symbol species_191403; CHEBI:15899; Reactome R-ALL-191403. Derived from a Reactome SimpleEntity. This is a small compound
- ACAT2 tetramer [cytosol] [cytosol]: symbol species_8848217; Reactome R-HSA-8848217; Reactome R-MMU-8848217; Reactome R-RNO-8848217; Reactome R-CFA-8848217; Reactome R-BTA-8848217; Reactome R-SSC-8848217; Reactome R-DRE-8848217; Reactome R-XTR-8848217. Derived from a Reactome Complex. Here is Reactomes nested structure for this complex: (4xQ9BWD1). Reactome uses a nested structure for complexes, which cannot be fully represented in SBML Level 3 Version 1 core
- ACA-CoA [cytosol] [cytosol]: symbol species_191293; CHEBI:57286; Reactome R-ALL-191293. Derived from a Reactome SimpleEntity. This is a small compound
- holo-GGPS1 hexamer [cytosol] [cytosol]: symbol species_981569; Reactome R-HSA-981569; CHEBI:18420; Reactome R-MMU-981569; Reactome R-RNO-981569; Reactome R-CFA-981569; Reactome R-BTA-981569; Reactome R-SSC-981569; Reactome R-XTR-981569. Derived from a Reactome Complex. Here is Reactomes nested structure for this complex: (6xO95749, 18x18420). Reactome uses a nested structure for complexes, which cannot be fully represented in SBML Level 3 Version 1 core
- HMGCR dimer:statins [endoplasmic reticulum membrane] [endoplasmic reticulum membrane]: symbol species_9705595; Reactome R-HSA-9705595; Reactome R-MMU-9705595; Reactome R-RNO-9705595; Reactome R-CFA-9705595; Reactome R-BTA-9705595; Reactome R-SSC-9705595; Reactome R-DRE-9705595; Reactome R-XTR-9705595. Derived from a Reactome Complex. Here is Reactomes nested structure for this complex: (2955, 2954, 2xP04035, 2xP04035, 2960, 2739, 2950, 2953, 2949, 2951, 3035). Reactome uses a nested structure for complexes, which cannot be fully represented in SBML Level 3 Version 1 core
- 7-dehydroCHOL [endoplasmic reticulum membrane] [endoplasmic reticulum membrane]: symbol species_6807057; CHEBI:17759; Reactome R-ALL-6807057. Derived from a Reactome SimpleEntity. This is a small compound
- EBP [endoplasmic reticulum membrane] [endoplasmic reticulum membrane]: symbol species_195697; Reactome R-HSA-195697; Reactome R-MMU-195697; Reactome R-RNO-195697; Reactome R-CFA-195697; Reactome R-BTA-195697; Reactome R-SSC-195697; Reactome R-DRE-195697; Reactome R-GGA-195697. Derived from a Reactome EntityWithAccessionedSequence. This is a protein
- H+ [nuclear envelope] [nuclear envelope]: symbol species_194688; CHEBI:15378; Reactome R-ALL-194688. Derived from a Reactome SimpleEntity. This is a small compound
- LBR [nuclear envelope] [nuclear envelope]: symbol species_194637; Reactome R-HSA-194637; Reactome R-MMU-194637; Reactome R-RNO-194637; Reactome R-CFA-194637; Reactome R-BTA-194637; Reactome R-SSC-194637; Reactome R-DRE-194637; Reactome R-XTR-194637. Derived from a Reactome EntityWithAccessionedSequence. This is a protein
- FAPP [cytosol] [cytosol]: symbol species_191385; CHEBI:175763; Reactome R-ALL-191385. Derived from a Reactome SimpleEntity. This is a small compound
- NSDHL [endoplasmic reticulum membrane] [endoplasmic reticulum membrane]: symbol species_194707; Reactome R-HSA-194707; Reactome R-MMU-194707; Reactome R-RNO-194707; Reactome R-CFA-194707; Reactome R-BTA-194707; Reactome R-SSC-194707; Reactome R-DRE-194707; Reactome R-GGA-194707. Derived from a Reactome EntityWithAccessionedSequence. This is a protein
- PLPP6 [plasma membrane] [plasma membrane]: symbol species_8952144; Reactome R-HSA-8952144; Reactome R-MMU-8952144; Reactome R-RNO-8952144; Reactome R-CFA-8952144; Reactome R-BTA-8952144; Reactome R-SSC-8952144; Reactome R-DRE-8952144; Reactome R-XTR-8952144. Derived from a Reactome EntityWithAccessionedSequence. This is a protein
- SQOX [cytosol] [cytosol]: symbol species_191309; CHEBI:15441; Reactome R-ALL-191309. Derived from a Reactome SimpleEntity. This is a small compound
- 7dhDESOL [endoplasmic reticulum membrane] [endoplasmic reticulum membrane]: symbol species_195655; CHEBI:27910; Reactome R-ALL-195655. Derived from a Reactome SimpleEntity. This is a small compound
- CHOL [plasma membrane] [plasma membrane]: symbol species_171095; CHEBI:16113; Reactome R-ALL-171095. Derived from a Reactome SimpleEntity. This is a small compound
- ARV1 [endoplasmic reticulum membrane] [endoplasmic reticulum membrane]: symbol species_5216144; Reactome R-HSA-5216144; Reactome R-MMU-5216144; Reactome R-RNO-5216144; Reactome R-CFA-5216144; Reactome R-BTA-5216144; Reactome R-SSC-5216144; Reactome R-DRE-5216144; Reactome R-XTR-5216144. Derived from a Reactome EntityWithAccessionedSequence. This is a protein
- LTHSOL [endoplasmic reticulum membrane] [endoplasmic reticulum membrane]: symbol species_6807054; CHEBI:17168; Reactome R-ALL-6807054. Derived from a Reactome SimpleEntity. This is a small compound
- bHMG-CoA [cytosol] [cytosol]: symbol species_191374; CHEBI:43074; Reactome R-ALL-191374. Derived from a Reactome SimpleEntity. This is a small compound
- MVA [cytosol] [cytosol]: symbol species_191424; CHEBI:36464; Reactome R-ALL-191424. Derived from a Reactome SimpleEntity. This is a small compound
- MSMO1 [endoplasmic reticulum membrane] [endoplasmic reticulum membrane]: symbol species_194648; Reactome R-HSA-194648; Reactome R-MMU-194648; Reactome R-RNO-194648; Reactome R-CFA-194648; Reactome R-BTA-194648; Reactome R-SSC-194648; Reactome R-DRE-194648; Reactome R-XTR-194648. Derived from a Reactome EntityWithAccessionedSequence. This is a protein
- SQNE [cytosol] [cytosol]: symbol species_191269; CHEBI:15440; Reactome R-ALL-191269. Derived from a Reactome SimpleEntity. This is a small compound
- MVD dimer [cytosol] [cytosol]: symbol species_191341; Reactome R-HSA-191341; Reactome R-MMU-191341; Reactome R-RNO-191341; Reactome R-CFA-191341; Reactome R-BTA-191341; Reactome R-SSC-191341; Reactome R-DRE-191341; Reactome R-XTR-191341. Derived from a Reactome Complex. Here is Reactomes nested structure for this complex: (2xP53602). Reactome uses a nested structure for complexes, which cannot be fully represented in SBML Level 3 Version 1 core
- SREBP1,2 [endoplasmic reticulum membrane] [endoplasmic reticulum membrane]: symbol species_9756546; Reactome R-HSA-9756546; Reactome R-MMU-9756546; Reactome R-RNO-9756546; Reactome R-CFA-9756546; Reactome R-BTA-9756546; Reactome R-SSC-9756546; Reactome R-DRE-9756546; Reactome R-XTR-9756546. Derived from a Reactome DefinedSet. This is a list of alternative entities, any of which can perform the given function
- NADP+ [cytosol] [cytosol]: symbol species_29366; CHEBI:58349; Reactome R-ALL-29366. Derived from a Reactome SimpleEntity. This is a small compound
- PSQPP [cytosol] [cytosol]: symbol species_191265; CHEBI:15442; Reactome R-ALL-191265. Derived from a Reactome SimpleEntity. This is a small compound
- H2O [cytosol] [cytosol]: symbol species_29356; CHEBI:15377; Reactome R-ALL-29356. Derived from a Reactome SimpleEntity. This is a small compound
- NADPH [nuclear envelope] [nuclear envelope]: symbol species_194725; CHEBI:16474; Reactome R-ALL-194725. Derived from a Reactome SimpleEntity. This is a small compound
- NADPH [cytosol] [cytosol]: symbol species_29364; CHEBI:57783; Reactome R-ALL-29364. Derived from a Reactome SimpleEntity. This is a small compound
- LAN [endoplasmic reticulum membrane] [endoplasmic reticulum membrane]: symbol species_194634; CHEBI:16521; Reactome R-ALL-194634. Derived from a Reactome SimpleEntity. This is a small compound
- CHdOL [endoplasmic reticulum membrane] [endoplasmic reticulum membrane]: symbol species_195691; CHEBI:16290; Reactome R-ALL-195691. Derived from a Reactome SimpleEntity. This is a small compound
- ZYMOL [endoplasmic reticulum membrane] [endoplasmic reticulum membrane]: symbol species_194691; CHEBI:18252; Reactome R-ALL-194691. Derived from a Reactome SimpleEntity. This is a small compound
- ADP [cytosol] [cytosol]: symbol species_29370; CHEBI:456216; Reactome R-ALL-29370. Derived from a Reactome SimpleEntity. This is a small compound
- 4C4MZYMOL [endoplasmic reticulum membrane] [endoplasmic reticulum membrane]: symbol species_194735; CHEBI:63842; Reactome R-ALL-194735. Derived from a Reactome SimpleEntity. This is a small compound
- FDFT:Mg2+ [endoplasmic reticulum membrane] [endoplasmic reticulum membrane]: symbol species_191320; Reactome R-HSA-191320; CHEBI:18420; Reactome R-MMU-191320; Reactome R-RNO-191320; Reactome R-CFA-191320; Reactome R-BTA-191320; Reactome R-SSC-191320; Reactome R-XTR-191320. Derived from a Reactome Complex. Here is Reactomes nested structure for this complex: (18420, P37268). Reactome uses a nested structure for complexes, which cannot be fully represented in SBML Level 3 Version 1 core
- CYP51A1 [endoplasmic reticulum membrane] [endoplasmic reticulum membrane]: symbol species_194721; Reactome R-HSA-194721; Reactome R-MMU-194721; Reactome R-RNO-194721; Reactome R-CFA-194721; Reactome R-BTA-194721; Reactome R-SSC-194721; Reactome R-DRE-194721; Reactome R-GGA-194721. Derived from a Reactome EntityWithAccessionedSequence. This is a protein
- DMAPP [cytosol] [cytosol]: symbol species_191324; CHEBI:16057; Reactome R-ALL-191324. Derived from a Reactome SimpleEntity. This is a small compound
- holo-FDPS dimer:NBPs [cytosol] [cytosol]: symbol species_9717836; Reactome R-HSA-9717836; CHEBI:18420; Reactome R-MMU-9717836; Reactome R-RNO-9717836; Reactome R-CFA-9717836; Reactome R-SSC-9717836; Reactome R-DRE-9717836; Reactome R-GGA-9717836. Derived from a Reactome Complex. Here is Reactomes nested structure for this complex: (3176, 3059, 7259, 3141, 3177, 6x18420, 2xP14324, 3164). Reactome uses a nested structure for complexes, which cannot be fully represented in SBML Level 3 Version 1 core
- SC5D [endoplasmic reticulum membrane] [endoplasmic reticulum membrane]: symbol species_195662; Reactome R-HSA-195662; Reactome R-MMU-195662; Reactome R-RNO-195662; Reactome R-CFA-195662; Reactome R-BTA-195662; Reactome R-SSC-195662; Reactome R-DRE-195662; Reactome R-XTR-195662. Derived from a Reactome EntityWithAccessionedSequence. This is a protein
- DHCR24 [endoplasmic reticulum membrane] [endoplasmic reticulum membrane]: symbol species_196414; Reactome R-HSA-196414; Reactome R-MMU-196414; Reactome R-RNO-196414; Reactome R-CFA-196414; Reactome R-BTA-196414; Reactome R-SSC-196414; Reactome R-DRE-196414; Reactome R-XTR-196414. Derived from a Reactome EntityWithAccessionedSequence. This is a protein
- HCOOH [cytosol] [cytosol]: symbol species_29460; CHEBI:15740; Reactome R-ALL-29460. Derived from a Reactome SimpleEntity. This is a small compound
- ZYMONE [endoplasmic reticulum membrane] [endoplasmic reticulum membrane]: symbol species_194661; CHEBI:52386; Reactome R-ALL-194661. Derived from a Reactome SimpleEntity. This is a small compound
- IDI1 or 2 [cytosol] [cytosol]: symbol species_191397; Reactome R-HSA-191397; CHEBI:18420; Reactome R-MMU-191397; Reactome R-RNO-191397; Reactome R-CFA-191397; Reactome R-BTA-191397; Reactome R-SSC-191397; Reactome R-XTR-191397. Derived from a Reactome Complex. Here is Reactomes nested structure for this complex: (Q9BXS1, 18420, Q13907). Reactome uses a nested structure for complexes, which cannot be fully represented in SBML Level 3 Version 1 core
- 4MZYMOL [endoplasmic reticulum membrane] [endoplasmic reticulum membrane]: symbol species_194723; CHEBI:63841; Reactome R-ALL-194723. Derived from a Reactome SimpleEntity. This is a small compound
- PPi [cytosol] [cytosol]: symbol species_111294; CHEBI:33019; Reactome R-ALL-111294. Derived from a Reactome SimpleEntity. This is a small compound
- Pi [cytosol] [cytosol]: symbol species_29372; CHEBI:43474; Reactome R-ALL-29372. Derived from a Reactome SimpleEntity. This is a small compound
- TM7SF2 [endoplasmic reticulum membrane] [endoplasmic reticulum membrane]: symbol species_194710; Reactome R-HSA-194710; Reactome R-MMU-194710; Reactome R-RNO-194710; Reactome R-CFA-194710; Reactome R-BTA-194710; Reactome R-SSC-194710; Reactome R-DRE-194710; Reactome R-DME-194710. Derived from a Reactome EntityWithAccessionedSequence. This is a protein
- presqualene monophosphate [cytosol] [cytosol]: symbol species_8952135; CHEBI:134117; Reactome R-ALL-8952135. Derived from a Reactome SimpleEntity. This is a small compound
- holo-FDPS dimer [cytosol] [cytosol]: symbol species_981570; Reactome R-HSA-981570; CHEBI:18420; Reactome R-MMU-981570; Reactome R-RNO-981570; Reactome R-CFA-981570; Reactome R-SSC-981570; Reactome R-DRE-981570; Reactome R-GGA-981570. Derived from a Reactome Complex. Here is Reactomes nested structure for this complex: (6x18420, 2xP14324). Reactome uses a nested structure for complexes, which cannot be fully represented in SBML Level 3 Version 1 core
- dh4MZYMOL [endoplasmic reticulum membrane] [endoplasmic reticulum membrane]: symbol species_194667; CHEBI:50593; Reactome R-ALL-194667. Derived from a Reactome SimpleEntity. This is a small compound
- LSS [endoplasmic reticulum membrane] [endoplasmic reticulum membrane]: symbol species_191371; Reactome R-HSA-191371; Reactome R-MMU-191371; Reactome R-RNO-191371; Reactome R-CFA-191371; Reactome R-BTA-191371; Reactome R-SSC-191371; Reactome R-DRE-191371; Reactome R-XTR-191371. Derived from a Reactome EntityWithAccessionedSequence. This is a protein
- 4CZYMOL [endoplasmic reticulum membrane] [endoplasmic reticulum membrane]: symbol species_194657; CHEBI:63844; Reactome R-ALL-194657. Derived from a Reactome SimpleEntity. This is a small compound
- 4,4DMCHtOL [nuclear envelope] [nuclear envelope]: symbol species_194681; CHEBI:17813; Reactome R-ALL-194681. Derived from a Reactome SimpleEntity. This is a small compound
- ATP [cytosol] [cytosol]: symbol species_113592; CHEBI:30616; Reactome R-ALL-113592. Derived from a Reactome SimpleEntity. This is a small compound
- GPP [cytosol] [cytosol]: symbol species_191409; CHEBI:17211; Reactome R-ALL-191409. Derived from a Reactome SimpleEntity. This is a small compound
- NADH [cytosol] [cytosol]: symbol species_73473; CHEBI:57945; Reactome R-ALL-73473. Derived from a Reactome SimpleEntity. This is a small compound
- DHCR7 [endoplasmic reticulum membrane] [endoplasmic reticulum membrane]: symbol species_196423; Reactome R-HSA-196423; Reactome R-MMU-196423; Reactome R-RNO-196423; Reactome R-CFA-196423; Reactome R-BTA-196423; Reactome R-SSC-196423; Reactome R-DRE-196423; Reactome R-XTR-196423. Derived from a Reactome EntityWithAccessionedSequence. This is a protein
- HMGCR dimer [endoplasmic reticulum membrane] [endoplasmic reticulum membrane]: symbol species_191277; Reactome R-HSA-191277; Reactome R-MMU-191277; Reactome R-RNO-191277; Reactome R-CFA-191277; Reactome R-BTA-191277; Reactome R-SSC-191277; Reactome R-DRE-191277; Reactome R-XTR-191277. Derived from a Reactome Complex. Here is Reactomes nested structure for this complex: (2xP04035, 2xP04035). Reactome uses a nested structure for complexes, which cannot be fully represented in SBML Level 3 Version 1 core
- NBPs [cytosol] [cytosol]: symbol species_9717840; Reactome R-ALL-9717840. Derived from a Reactome DefinedSet. This is a list of alternative entities, any of which can perform the given function
- NADP+ [nuclear envelope] [nuclear envelope]: symbol species_194668; CHEBI:18009; Reactome R-ALL-194668. Derived from a Reactome SimpleEntity. This is a small compound
- CO2 [cytosol] [cytosol]: symbol species_113528; CHEBI:16526; Reactome R-ALL-113528. Derived from a Reactome SimpleEntity. This is a small compound
- HMGCS1 [cytosol] [cytosol]: symbol species_191329; Reactome R-HSA-191329; Reactome R-MMU-191329; Reactome R-RNO-191329; Reactome R-CFA-191329; Reactome R-BTA-191329; Reactome R-SSC-191329; Reactome R-GGA-191329; Reactome R-DME-191329. Derived from a Reactome EntityWithAccessionedSequence. This is a protein
- H+ [cytosol] [cytosol]: symbol species_70106; CHEBI:15378; Reactome R-ALL-70106. Derived from a Reactome SimpleEntity. This is a small compound
- O2 [cytosol] [cytosol]: symbol species_29368; CHEBI:15379; Reactome R-ALL-29368. Derived from a Reactome SimpleEntity. This is a small compound
- 4,4DMCHtOL [endoplasmic reticulum membrane] [endoplasmic reticulum membrane]: symbol species_194644; CHEBI:17813; Reactome R-ALL-194644. Derived from a Reactome SimpleEntity. This is a small compound
- 24,25-dhLAN [endoplasmic reticulum membrane] [endoplasmic reticulum membrane]: symbol species_1130708; CHEBI:28113; Reactome R-ALL-1130708. Derived from a Reactome SimpleEntity. This is a small compound
- NAD+ [cytosol] [cytosol]: symbol species_29360; CHEBI:57540; Reactome R-ALL-29360. Derived from a Reactome SimpleEntity. This is a small compound
- ZYMSTNL [endoplasmic reticulum membrane] [endoplasmic reticulum membrane]: symbol species_6807048; CHEBI:16608; Reactome R-ALL-6807048. Derived from a Reactome SimpleEntity. This is a small compound
- Ac-CoA [cytosol] [cytosol]: symbol species_76183; CHEBI:57288; Reactome R-ALL-76183. Derived from a Reactome SimpleEntity. This is a small compound
- SQLE:FAD [endoplasmic reticulum membrane] [endoplasmic reticulum membrane]: symbol species_191413; Reactome R-HSA-191413; CHEBI:57692; Reactome R-MMU-191413; Reactome R-RNO-191413; Reactome R-CFA-191413; Reactome R-BTA-191413; Reactome R-SSC-191413; Reactome R-DRE-191413. Derived from a Reactome Complex. Here is Reactomes nested structure for this complex: (57692, Q14534). Reactome uses a nested structure for complexes, which cannot be fully represented in SBML Level 3 Version 1 core
- MVK dimer [cytosol] [cytosol]: symbol species_191285; Reactome R-HSA-191285; Reactome R-MMU-191285; Reactome R-RNO-191285; Reactome R-CFA-191285; Reactome R-BTA-191285; Reactome R-SSC-191285; Reactome R-DRE-191285; Reactome R-GGA-191285. Derived from a Reactome Complex. Here is Reactomes nested structure for this complex: (2xQ03426). Reactome uses a nested structure for complexes, which cannot be fully represented in SBML Level 3 Version 1 core
- IPPP [cytosol] [cytosol]: symbol species_191362; CHEBI:128769; Reactome R-ALL-191362. Derived from a Reactome SimpleEntity. This is a small compound
- 14DMLANOL [nuclear envelope] [nuclear envelope]: symbol species_194704; CHEBI:18364; Reactome R-ALL-194704. Derived from a Reactome SimpleEntity. This is a small compound
- DESMOL [endoplasmic reticulum membrane] [endoplasmic reticulum membrane]: symbol species_196420; CHEBI:17737; Reactome R-ALL-196420. Derived from a Reactome SimpleEntity. This is a small compound
- statins [cytosol] [cytosol]: symbol species_9705575; Reactome R-ALL-9705575. Derived from a Reactome DefinedSet. This is a list of alternative entities, any of which can perform the given function
- PMVK [cytosol] [cytosol]: symbol species_191348; Reactome R-HSA-191348; Reactome R-MMU-191348; Reactome R-RNO-191348; Reactome R-CFA-191348; Reactome R-BTA-191348; Reactome R-SSC-191348; Reactome R-DRE-191348; Reactome R-GGA-191348. Derived from a Reactome EntityWithAccessionedSequence. This is a protein
- CoA-SH [cytosol] [cytosol]: symbol species_76194; CHEBI:57287; Reactome R-ALL-76194. Derived from a Reactome SimpleEntity. This is a small compound
- 14DMLANOL [endoplasmic reticulum membrane] [endoplasmic reticulum membrane]: symbol species_194633; CHEBI:18364; Reactome R-ALL-194633. Derived from a Reactome SimpleEntity. This is a small compound

Reactions
1. HMGCS1 condenses Ac-CoA and ACA-CoA to form bHMG-CoA: Ac-CoA [cytosol] [cytosol] + ACA-CoA [cytosol] [cytosol] + H2O [cytosol] [cytosol] => bHMG-CoA [cytosol] [cytosol] + H+ [cytosol] [cytosol] + CoA-SH [cytosol] [cytosol]
   catalyst: HMGCS1 [cytosol] [cytosol]
   Reactome R-HSA-191323, GO:0004421, EC 2.3.3.10, PMID 7913309
   3-hydroxy-3-methylglutaryl Coenzyme A synthase (HMG-CoA synthase) catalyzes the condensation of acetyl CoA with acetoacetyl CoA to produce HMG-CoA. There are two forms of this enzyme, cytosolic and mitochondrial. The cytosolic form is ubiquitous in the body and is involved in cholesterol biosynthesis and synthesis of other isoprenoid products. The mitochondrial form, found solely in the liver and kidney, is involved in the ketogenic pathway.
2. DHCR24 reduces LAN to 24,25-dhLAN: NADPH [cytosol] [cytosol] + LAN [endoplasmic reticulum membrane] [endoplasmic reticulum membrane] + H+ [cytosol] [cytosol] => NADP+ [cytosol] [cytosol] + 24,25-dhLAN [endoplasmic reticulum membrane] [endoplasmic reticulum membrane]
   catalyst: DHCR24 [endoplasmic reticulum membrane] [endoplasmic reticulum membrane]
   stimulator: SREBP1,2 [endoplasmic reticulum membrane] [endoplasmic reticulum membrane]
   Reactome R-HSA-9755937, GO:0050614, EC 1.3.1.72, PMID 14404284, PMID 23050906, PMID 24095826
   DHCR24 (delta(24)-sterol reductase) (review Zerenturk et al. 2013) associated with the endoplasmic reticulum membrane catalyzes the reduction of lanosterol (LAN) to 24,25-dihydrolanosterol (24,25-dhLAN) (Kandutsch and Russell 1960). Like most cholesterol synthesis enzymes, DHCR24 is transcriptionally regulated by the SREBP family of transcription factors and hence, is subject to negative regulation by cholesterol (Zerenturk et al. 2012).
3. 4-methylcholesta-8(9),24-dien-3-one is reduced to 4-methylcholesta-8(9),24-dien-3beta-ol: NADPH [cytosol] [cytosol] + dh4MZYMOL [endoplasmic reticulum membrane] [endoplasmic reticulum membrane] + H+ [cytosol] [cytosol] => NADP+ [cytosol] [cytosol] + 4MZYMOL [endoplasmic reticulum membrane] [endoplasmic reticulum membrane]
   catalyst: HSD17B7 [endoplasmic reticulum membrane] [endoplasmic reticulum membrane]
   Reactome R-HSA-194689, GO:0000253, EC 1.1.1.270, PMID 12829805, PMID 11969204
   4-methylcholesta-8(9),24-dien-3-one and NADPH + H+ react to form 4-methylcholesta-8(9),24-dien-3beta-ol and NADP+. This reaction takes place in the endoplasmic reticulum, catalyzed by HSD17B7. Two isoforms of the enzyme due to alternative splicing have been identified but only the first has been tested for enzymatic activity (Marijanovic et al. 2003). The human enzyme has not been studied extensively; molecular details of the reaction are inferred from those worked out in studies of material from rat liver (Gaylor 2002).
4. ACAT2 condenses 2 Ac-CoA to form ACA-CoA: 2 Ac-CoA [cytosol] [cytosol] => ACA-CoA [cytosol] [cytosol] + H2O [cytosol] [cytosol] + CoA-SH [cytosol] [cytosol]
   catalyst: ACAT2 tetramer [cytosol] [cytosol]
   Reactome R-HSA-8848215, GO:0003985, EC 2.3.1.9, PMID 7911016, PMID 9380443
   Three human enzymes can utilise ketone bodies for energy production. Two mitochondrial enzymes function in ketolysis whereas a cytosolic enzyme is implicated in cytosolic cholesterol biosynthesis. Cytosolic acetyl-CoA acetyltransferase tetramer (ACAT2 tetramer) (Song et al. 1994) catalyses the condensation of two acetyl-CoA (Ac-CoA) molecules to form acetoacetyl-CoA (ACA-CoA). This is the first step in the biosynthesis of cholesterol (Fukao et al. 1997).
5. 4,4-dimethylcholesta-8(9),14,24-trien-3beta-ol is reduced to 4,4-dimethylcholesta-8(9),24-dien-3beta-ol [LBR]: NADPH [nuclear envelope] [nuclear envelope] + 4,4DMCHtOL [nuclear envelope] [nuclear envelope] + H+ [nuclear envelope] [nuclear envelope] => 14DMLANOL [nuclear envelope] [nuclear envelope] + NADP+ [nuclear envelope] [nuclear envelope]
   catalyst: LBR [nuclear envelope] [nuclear envelope]
   Reactome R-HSA-194674, GO:0050613, EC 1.3.1.70, PMID 12618959, PMID 16784888, PMID 9878250
   4,4-dimethylcholesta-8(9),14,24-trien-3beta-ol and NADPH + H+ react to form 4,4-dimethylcholesta-8(9),24-dien-3beta-ol and NADP+, catalyzed by LBR in the nuclear envelope. LBR protein spans the inner nuclear envelope, has an aminoterminal region with properties of a laminin receptor and a carboxyterminal domain with sequence similarity to sterol delta14-reductases (Holmer et al. 1998). Studies of material from an individual with HEM/Greenberg skeletal dysplasia indicate that LBR catalyzes the sterol delta14-reductase step of cholesterol biosynthesis in vivo. DNA sequencing revealed homozygosity for a mutant LBR allele encoding a truncated protein in the affected individual, and cells from the individual accumulated cholesta-8,14-dien-3beta-ol in culture. Transfection of wild-type LBR into
6. SC5D desaturates LTHSOL to 7-dehydroCHOL: NADPH [cytosol] [cytosol] + LTHSOL [endoplasmic reticulum membrane] [endoplasmic reticulum membrane] + O2 [cytosol] [cytosol] + H+ [cytosol] [cytosol] => NADP+ [cytosol] [cytosol] + 7-dehydroCHOL [endoplasmic reticulum membrane] [endoplasmic reticulum membrane] + 2 H2O [cytosol] [cytosol]
   catalyst: SC5D [endoplasmic reticulum membrane] [endoplasmic reticulum membrane]
   Reactome R-HSA-6807053, GO:0000248, PMID 12189593, PMID 14404284, PMID 12812989, PMID 26114596
   SC5D (lathosterol oxidase) associated with the endoplasmic reticulum desaturates LTHSOL (lathosterol) to 7-dehydroCHOL (7-dehydrocholesterol) (Brunetti-Pierri et al. 2002; Kandutsch and Russell 1960; Krakowiek et al. 2003; Mitsche et al. 2015).